EC 4.1.1.47: tartronate-semialdehyde synthase

Reaction catalysed:
- 2 glyoxylate + H(+) = 2-hydroxy-3-oxopropanoate + CO2
Other names: glyoxylate carboligase; tartronate semialdehyde carboxylase
Class: Lyases (EC 4.-.-.-) > Carbon-carbon lyases (EC 4.1.-.-) > Carboxy-lyases (EC 4.1.1.-)
Rhea reactions: 2 glyoxylate + H(+) = 2-hydroxy-3-oxopropanoate + CO2 (RHEA:10136)
Cofactors recorded on its proteins: Mg(2+) (2), thiamine diphosphate (2)
Pathways recorded on its proteins:
- Organic acid metabolism; glycolate degradation; 3-phospho-D-glycerate from glycolate (2)

Swiss-Prot proteins (2 in 2 organisms):
- Escherichia coli (strain K12): gcl (P0AEP7)
- Escherichia coli O157:H7: gcl (P0AEP8)
